Effects of nitric oxide
Organism: Bos taurus. WikiPathways WP3182.
This pathway was inferred from Homo sapiens pathway WP1995 with a 100.0% conversion rate.
Classified as: cardiovascular system homeostasis pathway

NO (nitric oxide) is an important signaling molecule with vasodilatory and anti-inflammatory effects, indicating a positive role in reducing hypertension and cardiovascular disease. At the same time, NO is also associated with health risks such as increased risk in carcinogenesis, and hypoxia in infants. It has been suggested that NO can also increase mitochondrial efficiency. NO can be formed from L-Arginine through the classic Arginine-NO-Synthase pathway, or it can be formed directly from dietary nitrite by deoxigenated globins.

How the pathway is wired:
- Diet leads to Nitrite
- Diet leads to Nitrate
- Nitrite leads to Nitric oxide (catalysed by MB, COX1; promoted by Hypoxia)
- Nitric oxide leads to cGMP signalling
- Nitric oxide leads to formation of nitrosilating species
- Nitric oxide inhibits XDH [mitochondria]
- cGMP signalling leads to anti-inflammatory effects
- cGMP signalling leads to Vasodilation
- Vasodilation leads to reduced risk of carciovascular disease
- formation of nitrosilating species leads to Increased risk of carcinogenesis
- XDH [mitochondria] leads to Increased mitochondrial efficiency [mitochondria]
- Nitrate leads to Nitrite (catalysed by AOX1, VItamin C, COX1)
- L-Arginine leads to Nitric oxide (also taking part, side not shown in the drawing: Citrulline, Oxygen; inhibited by Hypoxia; catalysed by NOS family (NOS3, NOS1, INOS (NOS2)))

Members (8): NOS3, AOX1, HBA, MB, NOS1, COX1, NOS2, XDH

Compounds: Nitric oxide (HMDB0003378), Nitrate (HMDB0002878), Citrulline (HMDB0000904), VItamin C (HMDB0000044), Nitrite (HMDB0002786), L-Arginine (HMDB0000517), Oxygen (HMDB0001377)

Diagram labels: NOS Family
References:
- Lundberg JO et al. (2009) Nitrate and nitrite in biology, nutrition and therapeutics. Nat Chem Biol. PMID 19915529
- Larsen FJ et al. (2011) Dietary inorganic nitrate improves mitochondrial efficiency in humans. Cell Metab. PMID 21284982
- Hord NG et al. (2009) Food sources of nitrates and nitrites: the physiologic context for potential health benefits. Am J Clin Nutr. PMID 19439460